iAM_Pv461: Inositol phosphate metabolism
Organism: Plasmodium vivax Sal-1
6 reactions and 7 genes.
The model file names no subsystems; reactions are grouped by the subsystem or pathway that their identifiers have in BiGG, VMH, KEGG or MetaCyc, so a group may be only a fragment of its pathway.

reaction | equation | compartment | EC | gene rule | PMID
MI3PS: 1D-myo-inositol-3-phosphate lyase (isomerizing) | D-Glucose 6-phosphate <-> 1D-myo-Inositol 3-phosphate | cytosol | 5.5.1.4 | PVX_080650 | -
MI3PP: 1D-myo-Inositol 3-phosphate phosphohydrolase | H2O + 1D-myo-Inositol 3-phosphate -> Myo-Inositol + Phosphate | cytosol | 3.1.3.25 | PVX_093615 or PVX_087815 | -
AMITP: ATP:1D-myo-inositol-1,4,5-trisphosphate 6-phosphotransferase | ATP + 1D myo Inositol 1 4 5 trisphosphate -> ADP + H+ + 1D myo Inositol 1 4 5 6 tetrakisphosphate | cytosol | - | PVX_122630 or PVX_094595 or PVX_080505 | -
MI145PP: D-myo-Inositol-1,4,5-trisphosphate 5-phosphohydrolase | H2O + 1D myo Inositol 1 4 5 trisphosphate -> 1D-myo-Inositol 1,4-bisphosphate + Phosphate | cytosol | - | PVX_114695 or PVX_093615 | -
MI14PP: D-myo-Inositol-1,4-bisphosphate 1-phosphohydrolase | H2O + 1D-myo-Inositol 1,4-bisphosphate -> 1D-myo-Inositol 4-phosphate + Phosphate | cytosol | 3.1.3.57 | - | -
MI4PP: 1D-myo-Inositol 4-phosphate phosphohydrolase | H2O + 1D-myo-Inositol 4-phosphate -> Myo-Inositol + Phosphate | cytosol | 3.1.3.25 | - | -

Genes: PVX_093615, PVX_087815, PVX_080650, PVX_122630, PVX_094595, PVX_080505, PVX_114695